MNXR115101: beta-1,3-galactosyl-O-glycosyl-glycoprotein beta-1,3-N-acetylglucosaminyltransferase

Reaction: UDP (MNXM1102128) + H(+) (MNXM1) + O-3-{N-acetyl-beta-D-glucosaminyl-(1->3)-beta-D-galactosyl-(1->3)-[N-acetyl-beta-D-glucosaminyl-(1->6)]-N-acetyl-alpha-D-galactosaminyl}-L-seryl/threonyl-[protein] (MNXM736722) = UDP-N-acetyl-alpha-D-glucosamine (MNXM1104529) + core 2 (MNXM739583)
Mass and charge balanced.
Compounds:
- UDP (MNXM1102128; chebi:58223), C9H11N2O12P2, charge -3, SMILES O=C1C=CN([C@@H]2O[C@H](COP(=O)([O-])OP(=O)([O-])[O-])[C@@H](O)[C@H]2O)C(=O)N1
- H(+) (MNXM1; mnx:PROTON), H, charge 1, SMILES [H+]
- O-3-{N-acetyl-beta-D-glucosaminyl-(1->3)-beta-D-galactosyl-(1->3)-[N-acetyl-beta-D-glucosaminyl-(1->6)]-N-acetyl-alpha-D-galactosaminyl}-L-seryl/threonyl-[protein] (MNXM736722; metacycM:N-ACETYL-ETCETERA-GALACTOSAMINYL-R), C33H53N4O22*3, charge 0, SMILES [*]N[C@H](C([*])=O)C([*])O[C@H]1O[C@H](CO[C@@H]2O[C@H](CO)[C@@H](O)[C@H](O)[C@H]2NC(C)=O)[C@H](O)[C@H](O[C@@H]2O[C@H](CO)[C@H](O)[C@H](O[C@@H]3O[C@H](CO)[C@@H](O)[C@H](O)[C@H]3NC(C)=O)[C@H]2O)[C@H]1NC(C)=O
- UDP-N-acetyl-alpha-D-glucosamine (MNXM1104529; chebi:57705), C17H25N3O17P2, charge -2, SMILES CC(=O)N[C@H]1[C@@H](OP(=O)([O-])OP(=O)([O-])OC[C@H]2O[C@@H](N3C=CC(=O)NC3=O)[C@H](O)[C@@H]2O)O[C@H](CO)[C@@H](O)[C@@H]1O
- core 2 (MNXM739583; metacycM:Core2), C25H40N3O17*3, charge 0, SMILES [*]N[C@H](C([*])=O)C([*])O[C@H]1O[C@H](CO[C@@H]2O[C@H](CO)[C@@H](O)[C@H](O)[C@H]2NC(C)=O)[C@H](O)[C@H](O[C@@H]2O[C@H](CO)[C@H](O)[C@H](O)[C@H]2O)[C@H]1NC(C)=O
EC numbers: 2.4.1.146 (beta-1,3-galactosyl-O-glycosyl-glycoprotein beta-1,3-N-acetylglucosaminyltransferase)

The same reaction in each source database:
- MetaCyc 2.4.1.146-RXN: UDP-N-acetyl-alpha-D-glucosamine + core 2 => O-3-{N-acetyl-beta-D-glucosaminyl-(1->3)-beta-D-galactosyl-(1->3)-[N-acetyl-beta-D-glucosaminyl-(1->6)]-N-acetyl-alpha-D-galactosaminyl}-L-seryl/threonyl-[protein] + H+ + UDP
